Polypeptide chain elongation in Salmonella typhimurium (strain LT2 / SGSC1412 / ATCC 700720)

Class: Protein biosynthesis

Member: Elongation factor P, gene efp (STM4334), UniProt P64036
  Location: Cytoplasm
  Function: Involved in peptide bond synthesis. Alleviates ribosome stalling that occurs when 3 or more consecutive Pro residues or the sequence PPG is present in a protein, possibly by augmenting the peptidyl transferase activity of the ribosome. Modification of Lys-34 is required for alleviation.
  Evidence for the pathway: by sequence model
Member: Elongation factor protein EfpL, gene efpL (STM2211), UniProt P64046
  Location: Cytoplasm
  Function: Involved in peptide bond synthesis. Alleviates ribosome stalling at di-proline-containing sequences; in rare cases stalled nascent peptides lacking di-Pro can also be rescued.
  Evidence for the pathway: by sequence model
